# tRNA threonylcarbamoyladenosine dehydratase
KEGG ortholog K22132
Symbol: tcdA

[Functional classification]
* KEGG Orthology (KO) > Brite Hierarchies > Protein families: genetic information processing > Transfer RNA biogenesis
* Transfer RNA biogenesis > Prokaryotic type > tRNA modification factors > Other tRNA modification factors

[Genes in model organisms]
* Saccharomyces cerevisiae (budding yeast): TCD1, TCD2
* Arabidopsis thaliana (thale cress): AT5G37530
* Escherichia coli K-12 MG1655: tcdA
* Bacillus subtilis subsp. subtilis 168: yrvM
* Schizosaccharomyces pombe (fission yeast): tcd1
* Oryza sativa japonica (Japanese rice): 4340655
* Pseudomonas aeruginosa PAO1: PA1164

[Cross-references]
* COG: COG1179
* GO: 0061503

[References]
* Miyauchi K et al. A cyclic form of N6-threonylcarbamoyladenosine as a widely distributed tRNA hypermodification. Nat Chem Biol 9:105-11 (2013) doi:10.1038/nchembio.1137
